Organism: Pseudomonas putida (strain ATCC 47054 / DSM 6125 / CFBP 8728 / NCIMB 11950 / KT2440)

Sub-pathway: 7,8-dihydroneopterin triphosphate from GTP
Step 1 of 1: GTP cyclohydrolase 1 1, gene folE1 (PP_1823), UniProt Q88LV4, EC 3.5.4.16
  GTP + H2O = 7,8-dihydroneopterin 3'-triphosphate + formate + H(+) [RHEA:17473]
  Evidence for the pathway: by sequence model
Step 1 of 1: GTP cyclohydrolase 1 2, gene folE2 (PP_2512), UniProt Q88JY1, EC 3.5.4.16
  GTP + H2O = 7,8-dihydroneopterin 3'-triphosphate + formate + H(+) [RHEA:17473]
  Evidence for the pathway: by sequence model
Step 1 of 1: GTP cyclohydrolase FolE2, gene folE2 (PP_3324), UniProt Q88HM9, EC 3.5.4.16
  GTP + H2O = 7,8-dihydroneopterin 3'-triphosphate + formate + H(+) [RHEA:17473]
  Function: Converts GTP to 7,8-dihydroneopterin triphosphate.
  Evidence for the pathway: by sequence model

Pathway: 7,8-dihydroneopterin triphosphate biosynthesis (cofactor biosynthesis) in Pseudomonas putida (strain ATCC 47054 / DSM 6125 / CFBP 8728 / NCIMB 11950 / KT2440).
